MNXR135585: demethylspheroidene O-methyltransferase

Reaction: 1-hydroxy-all-trans-1,2-dihydro-neurosporene = methoxyneurosporene
Not balanced or not checked.
EC numbers: 2.1.1.-; 2.1.1.210 (demethylspheroidene O-methyltransferase)

The same reaction in each source database:
- ModelSEED rxn07364 (demethylspheroidene O-methyltransferase; R07533): Chloroxanthin = Methoxyneurosporene
